MNXR100742: Hydroxylated taxol exchange

Reaction: 6-hydroxypaclitaxel (MNXM11843) [side 1] = 6-hydroxypaclitaxel (MNXM11843) [side 2]
Mass and charge balanced. Transport between compartments.
Compounds:
- 6-hydroxypaclitaxel (MNXM11843; chebi:63859), C47H51NO15, charge 0, SMILES CC(=O)O[C@H]1C(=O)[C@@]2(C)[C@H]([C@H](OC(=O)C3=CC=CC=C3)[C@]3(O)C[C@H](OC(=O)[C@H](O)[C@@H](NC(=O)C4=CC=CC=C4)C4=CC=CC=C4)C(C)=C1C3(C)C)[C@]1(OC(C)=O)CO[C@@H]1[C@@H](O)[C@@H]2O

The same reaction in each source database:
- BiGG EX_htaxol_e (Hydroxylated taxol exchange): Hydroxylated taxol [model boundary] = Hydroxylated taxol [extracellular]
- BiGG HTAXOLte (Xenobiotic transport): Hydroxylated taxol [cytosol] = Hydroxylated taxol [extracellular]
